MNXR165011: reaction in the MetaNetX namespace

Reaction: 3-dehydroquinate (MNXM736874) + phosphate (MNXM9) = 3-deoxy-D-arabino-heptulopyranuronate 7-phosphate (MNXM819473)
Mass and charge balanced.
Compounds:
- 3-dehydroquinate (MNXM736874; chebi:32364), C7H9O6, charge -1, SMILES O=C1C[C@@](O)(C(=O)[O-])C[C@@H](O)[C@@H]1O
- phosphate (MNXM9; chebi:43474), HO4P, charge -2, SMILES [H]OP(=O)([O-])[O-]
- 3-deoxy-D-arabino-heptulopyranuronate 7-phosphate (MNXM819473; metacycM:CPD-22307), C7H10O10P, charge -3, SMILES O=C([O-])[C@@]1(O)C[C@@H](O)[C@H](O)[C@@H](COP(=O)([O-])[O-])O1

The same reaction in each source database:
- MetaCyc RXN-20674: 3-deoxy-D-arabino-heptulopyranuronate 7-phosphate => 3-dehydroquinate + phosphate
